# ADP-ribosylation factor 3 (gene ARF3, UniProt P61204, HMDBP08301, locus 12q13)

Organism: Homo sapiens
Location: Cytoplasm; perinuclear region; Golgi apparatus
General function: Involved in GTP binding
Specific function: GTP-binding protein that functions as an allosteric activator of the cholera toxin catalytic subunit, an ADP- ribosyltransferase. Involved in protein trafficking; may modulate vesicle budding and uncoating within the Golgi apparatus
Domains: Arf (PF00025)

## Associated metabolites
Guanosine triphosphate

## Gene Ontology
Component: cell part; intracellular
Function: gtp binding; guanyl ribonucleotide binding; guanyl nucleotide binding; purine nucleotide binding; nucleotide binding; binding
Process: signal transduction; small gtpase mediated signal transduction; intracellular signal transduction; biological regulation; regulation of biological process; regulation of cellular process

## References
PMID 14702039, PMID 15489334, PMID 17555535, PMID 2474826, PMID 1744102, PMID 10623590